D-arabinofuranose 5-phosphate (cpd31787) in ModelSEED biochemistry

formula C5H9O8P, charge -2, mass 228.095; SMILES O=P([O-])([O-])OC[C@H]1OC(O)[C@@H](O)[C@@H]1O; InChIKey KTVPXOYAKDPRHY-ZRMNMSDTSA-L

Synonyms: D-arabinofuranose 5P

MetaCyc CPD-18118

Formed in:
- D-Arabinose5-phosphate <=> D-arabinofuranose 5-phosphate (rxn43142)
Consumed in:
- H2O + Phosphoenolpyruvate + D-arabinofuranose 5-phosphate => Phosphate + 3-Deoxy-D-manno-octulosonate8-phosphate (rxn43138, EC 2.5.1.55)